Bordetella bronchiseptica (SBML model, repository sybila/biodivine-boolean-models)

Publication: PMID 22253585

Co-infections alter the host immune response but how the systemic and local processes at the site of infection interact is still unclear. The majority of studies on co-infections concentrate on one of the infecting species, an immune function or group of cells and often focus on the initial phase of the infection. Here, we used a combination of experiments and mathematical modelling to investigate the network of immune responses against single and co-infections with the respiratory bacterium Bordetella bronchiseptica and the gastrointestinal helminth Trichostrongylus retortaeformis. Our goal was to identify representative mediators and functions that could capture the essence of the host immune response as a whole, and to assess how their relative contribution dynamically changed over time and between single and co-infected individuals. Network-based discrete dynamic models of single infections were built using current knowledge of bacterial and helminth immunology; the two single infection models were combined into a co-infection model that was then verified by our empirical findings. Simulations showed that a T helper cell mediated antibody and neutrophil response led to phagocytosis and clearance of B. bronchiseptica from the lungs. This was consistent in single and co-infection with no significant delay induced by the helminth. In contrast, T. retortaeformis intensity decreased faster when co-infected with the bacterium. Simulations suggested that the robust recruitment of neutrophils in the co-infection, added to the activation of IgG and eosinophil driven reduction of larvae, which also played an important role in single infection, contributed to this fast clearance. Perturbation analysis of the models, through the knockout of individual nodes (immune cells), identified the cells critical to parasite persistence and clearance both in single and co-infections. Our integrated approach captured the within-host immuno-dynamics of bacteria-helminth infection and identified key components that can be crucial for explaining individual variability between single and co-infections in natural populations.

Compartments: cytosol

Species
- PIC: symbol S_1; initial 0; levels 0-1. Pro-inflammatory cytokines (mouse) for more info: http://www.ncbi.nlm.nih.gov/mesh/68016207
- Oag: symbol S_2; initial 0; levels 0-1. O-antigen (mouse) for more info: http://www.ncbi.nlm.nih.gov/mesh/68019081
- Bb: symbol S_3; initial 0; levels 0-1. respiratory bacterium Bordetella bronchiseptica
- Th2II: symbol S_4; initial 0; levels 0-1. Th2 cells in systemic compartment (mouse) for more info: http://www.ncbi.nlm.nih.gov/mesh/68018418
- DCI: symbol S_5; initial 0; levels 0-1. Dendritic cells in lungs/small intestine, for more info: http://www.ncbi.nlm.nih.gov/mesh/68003713
- TrII: symbol S_6; initial 0; levels 0-1. T regulatory cells in systemic compartment (mouse) for more info: http://www.ncbi.nlm.nih.gov/mesh/68050378
- IgA: symbol S_7; initial 0; levels 0-1. Antibody A (mouse)
- TTSSII: symbol S_8; initial 0; levels 0-1. Type three secretion system in systemic compartment (mouse)
- AgAb: symbol S_9; initial 0; levels 0-1. Antigen-antibody complexes
- IL4I: symbol S_10; initial 0; levels 0-1. Interleukin 4 in the small intestines/lungs (mouse) UniProt AccessionID: P07750
- IgG: symbol S_11; initial 0; levels 0-1. Antibody G (mouse)
- IL4II: symbol S_12; initial 0; levels 0-1. Interleukin 4 in systemic compartment (mouse) UniProt AccessionID: P07750
- Th1I: symbol S_13; initial 0; levels 0-1. T helper cells subtype I in lungs/small intestine (mouse)
- MPI: symbol S_14; initial 0; levels 0-1. Macrophages in the lungs (mouse) for more info: http://www.ncbi.nlm.nih.gov/mesh/68008264
- IL10II: symbol S_15; initial 0; levels 0-1. Interleukin 10 in systemic compartment (mouse) UniProt AccessionID: P18893
- IL12I: symbol S_16; initial 0; levels 0-1. Interleukin 12 in lungs/intestine (mouse)
- IL10I: symbol S_17; initial 0; levels 0-1. Interleukin 10 in lungs/small intestine (mouse) UniProt AccessionID: P18893
- NE: symbol S_18; initial 0; levels 0-1. Recruited neutrophils (mouse) for more info: http://www.ncbi.nlm.nih.gov/mesh/68009504
- Th1II: symbol S_19; initial 0; levels 0-1. T helper cells subtype I in systemic compartment (mouse)
- IFNgI: symbol S_20; initial 0; levels 0-1. Interferon gamma in lungs/small intestine (mouse)
- EC: symbol S_21; initial 0; levels 0-1. Epithelial cells in lung/intestine (mouse) for more info: http://www.ncbi.nlm.nih.gov/mesh/68004847
- C: symbol S_22; initial 0; levels 0-1. Complement cascade for more info: http://www.ncbi.nlm.nih.gov/mesh/?term=complement+cascade
- DP: symbol S_23; initial 0; levels 0-1. Referred to as DNE (dead neutrophils) in Thakar et. al paper
- DCII: symbol S_24; initial 0; levels 0-1. Dendritic cells in the systemic compartment, more info: http://www.ncbi.nlm.nih.gov/mesh/68003713
- BC: symbol S_25; initial 0; levels 0-1. B-Lymphocytes. See link: http://www.ncbi.nlm.nih.gov/mesh/68001402
- T0: symbol S_26; initial 0; levels 0-1. Naive T cells (mouse)
- AP: symbol S_27; initial 0; levels 0-1. Activated phagocytes
- TTSSI: symbol S_28; initial 0; levels 0-1. Type three secretion system in the lungs (mouse)
- TrI: symbol S_29; initial 0; levels 0-1. T regulatory cells in lungs/small intestine (mouse) for more info: http://www.ncbi.nlm.nih.gov/mesh/68050378
- IFNgII: symbol S_30; initial 0; levels 0-1. Interferon gamma in systemic compartment (mouse) more info: http://www.ncbi.nlm.nih.gov/mesh/68007371
- Th2I: symbol S_31; initial 0; levels 0-1. Th2 cells in lungs/small intestine (mouse)
- PH: symbol S_32; initial 0; levels 0-1. Represents pH Phagocytosis (mouse) in coninfection for more info: http://www.ncbi.nlm.nih.gov/mesh/68010587 PH protein in the Drosophila segmentation model (2013)
- IL12II: symbol S_33; initial 0; levels 0-1. Interleukin 12 in systemic compartment (mouse)

Logical rules
- PIC: level 1 if S_27 = 1 and not (S_17 = 1) or S_23 = 1 and not (S_17 = 1) or S_21 = 1 and not (S_17 = 1); otherwise 0
   inputs: AP (activates), EC (activates), DP (activates), IL10I (inhibits)
   EC positively regulates PIC [1]. DP positively regulates PIC [1]. AP activates PIC [1]. IL10I negatively regulates PIC [1].
- Oag: level 1 if S_3 = 1; otherwise 0
   inputs: Bb (activates)
   Bb positively regulates Oag [1].
- Bb: level 1 if S_3 = 1 and not (S_32 = 1); otherwise 0
   inputs: PH (inhibits), Bb (activates)
   Bb self regulates. PH negatively regulates Bb [1].
- Th2II: level 1 if S_24 = 1 and S_26 = 1 and not (S_33 = 1); otherwise 0
   inputs: DCII (activates), IL12II (inhibits), T0 (activates)
   DCII in conjunction with T0 activates Th2II [1]. IL12II inhibites Th2II [1].
- DCI: level 1 if S_1 = 1 and S_3 = 1 or S_20 = 1 and S_3 = 1; otherwise 0
   inputs: Bb (activates), IFNgI (activates), PIC (activates)
   Bb in conjunction with IFNgI activates DCI [1]. Bb in conjunction with PIC positively regulates DCI [1].
- TrII: level 1 if S_24 = 1 and S_26 = 1; otherwise 0
   inputs: DCII (activates), T0 (activates)
   DCII in conjunction with T0 positively regulate TrII [1].
- IgA: level 1 if S_7 = 1 and S_3 = 1 or S_25 = 1 and S_3 = 1; otherwise 0
   inputs: IgA (activates), Bb (activates), BC (activates)
   Bb in conjunction with BC positively regulates IgA [1,2,3,4]. Bb in conjunction with IgA positively regulates IgA [1].
- TTSSII: level 1 if S_28 = 1; otherwise 0
   inputs: TTSSI (activates)
   TTSSI positively regulates TTSSII [1].
- AgAb: level 1 if S_11 = 1 and S_3 = 1 or S_7 = 1 and S_3 = 1; otherwise 0
   inputs: IgA (activates), Bb (activates), IgG (activates)
   Bb positively regulates AgAb in conjunction with IgG [1].  Bb positively regulates AgAb in conjunction with IgA [1].
- IL4I: level 1 if S_12 = 1; otherwise 0
   inputs: IL4II (activates)
   IL4II positively regulates IL4I [1].
- IgG: level 1 if S_11 = 1 or S_25 = 1; otherwise 0
   inputs: BC (activates), IgG (activates)
   BC positively regulates IgG [1,2,3,4]. IgG positively regulates itself [1].
- IL4II: level 1 if S_4 = 1 and not (S_30 = 1 or S_33 = 1) or S_24 = 1 and S_26 = 1 and not (S_30 = 1 or S_33 = 1); otherwise 0
   inputs: IFNgII (inhibits), DCII (activates), Th2II (activates), IL12II (inhibits), T0 (activates)
   DCII in conjunction with T0 positively regulates IL4II [1]. Th2II positively regulates IL4II [1]. IL12II negatively regulates IL4II [1]. IFNgII negatively regulates IL4II [1].
- Th1I: level 1 if S_19 = 1; otherwise 0
   inputs: Th1II (activates)
   Th1II positively regulates Th1I [1].
- MPI: level 1 if S_20 = 1 and S_3 = 1 or S_1 = 1 and S_3 = 1; otherwise 0
   inputs: Bb (activates), IFNgI (activates), PIC (activates)
   Bb in combination with PIC activates MPI [1]. Bb in combination with IFNgI activates MPI [1].
- IL10II: level 1 if S_17 = 1; otherwise 0
   inputs: IL10I (activates)
   IL10I positively regulates Il10II [1].
- IL12I: level 1 if S_24 = 1 and S_26 = 1 and not (S_12 = 1); otherwise 0
   inputs: DCII (activates), T0 (activates), IL4II (inhibits)
   DCII in conjunction with T0 positively regulates IL12I [1]. IL4II negatively regulates IL12I [1].
- IL10I: level 1 if S_29 = 1 or S_14 = 1 or S_31 = 1 and S_28 = 1; otherwise 0
   inputs: TrI (activates), TTSSI (activates), MPI (activates), Th2I (activates)
   Th2I in conjunction with TTSSI positively regulates IL10I [1]. TrI positively regulates IL10I [1]. MPI positively regulates IL10I [1].
- NE: level 1 if S_1 = 1; otherwise 0
   inputs: PIC (activates)
   PIC positively regulates NE [1].
- Th1II: level 1 if S_24 = 1 and S_33 = 1 and S_26 = 1; otherwise 0
   inputs: DCII (activates), IL12II (activates), T0 (activates)
   DCII in conjuction with T0 and Il12II positively regulates Th1II [1].
- IFNgI: level 1 if S_5 = 1 and not (S_10 = 1) or S_14 = 1 and not (S_10 = 1) or S_13 = 1 and not (S_10 = 1 or S_17 = 1); otherwise 0
   inputs: IL4I (inhibits), Th1I (activates), DCI (activates), IL10I (inhibits), MPI (activates)
   Th1I positively regulates IFNgI, while IL10I negatively regulates IFNgI and is dominant over Th1I activity [1]. MPI positively regulates IFNgI [1]. DCI positively regulates IFNgI [1]. IL4I negatively regulates IFNgI [1].
- EC: level 1 if S_3 = 1; otherwise 0
   inputs: Bb (activates)
   Bb positively regulates EC [1].
- C: level 1 if S_3 = 1 and not (S_2 = 1) or S_11 = 1 and S_9 = 1; otherwise 0
   inputs: AgAb (activates), Oag (inhibits), Bb (activates), IgG (activates)
   AgAb in conjunction with IgG positively regulates C [1]. Oag negatively regulates C [1]. Bb positively regulates C [1].
- DP: level 1 if S_18 = 1 and S_28 = 1; otherwise 0
   inputs: NE (activates), TTSSI (activates)
   NE in conjuction with TTSSI positively regulate DP (DNE) [1].
- DCII: level 1 if S_5 = 1; otherwise 0
   inputs: DCI (activates)
   DCI positively regulates DCII [1].
- BC: level 1 if S_25 = 1 or S_26 = 1; otherwise 0
   inputs: BC (activates), T0 (activates)
   T0 positively regulates BC. BC positively regulates itself [1].
- T0: level 1 if S_24 = 1; otherwise 0
   inputs: DCII (activates)
   DCII positively regulates T0 [1].
- AP: level 1 if S_11 = 1 and S_13 = 1 and S_14 = 1 and S_3 = 1 and S_22 = 1 or S_9 = 1 and S_3 = 1 and S_13 = 1 and S_14 = 1; otherwise 0
   inputs: C (activates), AgAb (activates), Bb (activates), Th1I (activates), IgG (activates), MPI (activates)
   Bb, MPI, and Th1I in combination with C and IgG activate AP [1]. Bb, MPI, and Th11 in combination with AgAb activate AP [1].
- TTSSI: level 1 if S_3 = 1 and not (S_7 = 1 or S_11 = 1); otherwise 0
   inputs: IgA (inhibits), Bb (activates), IgG (inhibits)
   Bb activates TTSSI [1]. IgG inhibits TTSSI [1]. IgA inhibits TTSSI [1].
- TrI: level 1 if S_6 = 1; otherwise 0
   inputs: TrII (activates)
   TrII positively regulates TrI [1].
- IFNgII: level 1 if S_20 = 1; otherwise 0
   inputs: IFNgI (activates)
   IFNgI positively regulates IFNgII [1].
- Th2I: level 1 if S_4 = 1; otherwise 0
   inputs: Th2II (activates)
   Th2II positively regulates Th2I [1].
- PH: level 1 if S_27 = 1 and S_3 = 1; otherwise 0
   inputs: AP (activates), Bb (activates)
   AP in conjunction with Bb activate PH [1].
- IL12II: level 1 if S_24 = 1 and S_26 = 1 and not (S_12 = 1); otherwise 0
   inputs: DCII (activates), T0 (activates), IL4II (inhibits)
   DCII in conjunction with T0 positively regulates IL12II [1]. IL4II negatively regulates IL12II [1].